Organism: Homo sapiens

Regulation collected from pathway and interaction resources:
1. PTPN12 (Tyrosine-protein phosphatase non-receptor type 12) inhibits [this gene product] [DEPOD, HINT, HPRD, HPRD-phos, HuRI, IntAct, NetPath, SIGNOR, SPIKE, Wang; PMID 11711533, 11971877, 14707117, 35152348, 9422760, 32296183]
2. PTPN18 (Tyrosine-protein phosphatase non-receptor type 18) acts on [this gene product] [DEPOD, HINT, HPRD, IntAct, Lit-BM-17; PMID 9265651, 35152348, 9422760, 11971877]
3. ABL1 (Tyrosine-protein kinase ABL1) activates [this gene product] [HPRD, HPRD-phos, Lit-BM-17, PhosphoPoint, PhosphoSite, SIGNOR, SPIKE, iPTMnet, phosphoELM; PMID 11163214, 20841568]
4. MYC (Myc proto-oncogene protein) inhibits [this gene product] [SPIKE; PMID 17093053]
5. Signalling regulators without a cited paper, each acts on [this gene product]: A0A173G4P4 [iPTMnet]
6. FOXP3 (Forkhead box protein P3) regulates transcription of [this gene product] [HTRIdb; PMID 20554955]
7. Dephosphorylation at Tyr345 by PTPN12 [HPRD, SIGNOR; PMID 11711533, 11971877]
8. Phosphorylation at Tyr345 by ABL1 [HPRD, KEA, SIGNOR, phosphoELM; PMID 11163214]; PTPN12 [SIGNOR; PMID 11711533]
9. Binding partners, no direction known: CD2 [DOMINO, HINT, HPRD, IntAct, Lit-BM-17, NetPath, SPIKE, Wang; PMID 9857189, 11971877, 12530983, 16189514]; CD2AP [HPRD, NetPath, SPIKE, Wang; PMID 12530983]; FAM90A1 [HuRI, IntAct; PMID 25416956, 32296183]; FASLG [HINT, HPRD, IntAct, Lit-BM-17, SPIKE; PMID 16204241, 16318909, 19807924]; LSM4 [HuRI, IntAct; PMID 25416956, 32296183]; PCDHB14 [HuRI, IntAct; PMID 25416956, 32296183]; PRPF31 [HINT, HuRI, IntAct; PMID 25910212, 25416956, 32296183]; [this gene product] [HINT, IntAct, Lit-BM-17, NetPath; PMID 17964261, 35152348, 12530983, 14707117]; PTPN22 [HINT, IntAct; PMID 25040622, 35152348]; RTP5 [HuRI, IntAct; PMID 25416956, 32296183]; TULP3 [HuRI, IntAct; PMID 25416956, 32296183]; WAS [HINT, HPRD, NetPath, SPIKE, Wang; PMID 11313252, 14707117, 9488710, 16189514]

Intercellular roles and location: intracellular, intracellular intercellular related, plasma membrane
NetPath pathways: T Cell Receptor (TCR)
SignaLink pathways: Receptor tyrosine kinase

Target: PSTPIP1
Identifier: O43586
Protein name: Proline-serine-threonine phosphatase-interacting protein 1